Curated chemical-gene interactions, Comparative Toxicogenomics Database
Organism: Saimiri sciureus

Effects on cell and tissue processes:
- the compound affects psychomotor behavior (PMID 26826191)

Compound: methanandamide (MeSH C088155)
